Increase, Steatohepatitis
Key event 1489, AOP-Wiki

Level of organisation: Organ
Organ: liver
Upstream events: Increased, Oncotic Necrosis; Increase, Kupffer cell activation; Inflammation, Liver
Downstream events: Increase, Transforming growth factor-beta signaling
Taxa (evidence): Vertebrates (high)
Life stages: All life stages (high)
Sex: Unspecific (high)

Part of:
- Inhibition of fatty acid beta oxidation leading to nonalcoholic steatohepatitis (NASH) (AOP 213, as adverse outcome)
- G protein-coupled estrogen receptor 1 (GPER) signal pathway in the lipid metabolism disrupting effects (AOP 401, as adverse outcome)
- Increased 11β-Hydroxysteroid dehydrogenase type 1 activity leading to MASLD progression via insulin resistance-associated mitochondrial dysfunction (AOP 624, as adverse outcome)
- Increased 11β-Hydroxysteroid dehydrogenase type 1 activity leading to MASLD progression via insulin resistance-associated oxidative stress (AOP 625, as adverse outcome)
- Increased 11β-Hydroxysteroid dehydrogenase type 1 activity leading to MASLD progression via insulin resistance-associated endoplasmic reticulum stress (AOP 626, as adverse outcome)
- Increased 11β-Hydroxysteroid dehydrogenase type 1 activity leading to MASLD progression via lipogenesis-associated mitochondrial dysfunction (AOP 627, as adverse outcome)
- Increased 11β-Hydroxysteroid dehydrogenase type 1 activity leading to MASLD progression via lipogenesis-associated oxidative stress (AOP 628, as adverse outcome)
- Increased 11β-Hydroxysteroid dehydrogenase type 1 activity leading to MASLD progression via lipogenesis-associated endoplasmic reticulum stress (AOP 629, as adverse outcome)
- Intestinal FXR inhibition leading to steatohepatitis via gut‑liver axis dysregulation (AOP 642, as adverse outcome)

How it works:
Steatohepatitis is characterized by hepatic steatosis accompanied by hepatocellular injury and lobular inflammation. It represents a pathological progression beyond simple steatosis and is a defining feature of metabolic dysfunction–associated steatohepatitis (MASH).
Histologically, steatohepatitis includes:
-
Macrovesicular steatosis
-
Hepatocyte ballooning degeneration
-
Lobular inflammatory cell infiltration
-
Mallory–Denk bodies (in some cases)
-
Variable degrees of perisinusoidal fibrosis

How it is measured or detected:
1. Histopathology (Primary Method)
-
Hematoxylin and eosin (H&E) staining
-
NAFLD Activity Score (NAS)
-
Steatosis–Activity–Fibrosis (SAF) scoring system
-
Assessment of:
-
Steatosis grade
-
Ballooning degeneration
-
Lobular inflammation
Histological scoring systems are considered the gold standard for detection.
2. Serum Biomarkers
-
Elevated ALT (alanine aminotransferase)
-
Elevated AST (aspartate aminotransferase)
-
Inflammatory cytokines (TNF-α, IL-6)
Biochemical markers provide supportive but not definitive evidence.
3. Molecular Markers
-
Increased expression of inflammatory genes (e.g., TNF-α, MCP-1)
-
Markers of hepatocyte injury (e.g., cytokeratin-18 fragments)
4. Imaging (Clinical Context)
-
MRI-PDFF (steatosis quantification)
-
Elastography (for associated fibrosis)
However, histology remains required for definitive diagnosis of steatohepatitis.

Taxonomic applicability:
Steatohepatitis is a well-defined pathological entity in humans and is reproducibly induced in rodent models of metabolic dysfunction and lipotoxic stress.
The KE is most applicable to:
-
Mammalian species with comparable hepatic architecture
-
Conditions involving chronic metabolic stress
-
Adult or metabolically mature organisms
The weight of evidence for this KE is strong due to consistent clinical and experimental characterization.